MNXR146749: Cholesterol ester exchange

Reaction: Cholesterol ester [side 1] = Cholesterol ester [side 2]
Mass and charge balanced. Transport between compartments.
Compounds:
- Cholesterol ester (MNXM740185; biggM:xolest_cho), C28H45O2*, charge 0, SMILES [*]C(=O)O[C@H]1CC[C@@]2(C)C(=CC[C@H]3[C@@H]4CC[C@H]([C@H](C)CCCC(C)C)[C@@]4(C)CC[C@@H]32)C1

The same reaction in each source database:
- BiGG EX_xolest_cho_e (Cholesterol ester exchange): Cholesterol ester [model boundary] = Cholesterol ester [extracellular]
- BiGG XOLESTte_cho (Cholesterol ester transporter): Cholesterol ester [cytosol] = Cholesterol ester [extracellular]
